BRWD1 (bromodomain and WD repeat domain containing 1)
Signalling relations curated in SPIKE. Organism: Homo sapiens.

Upstream: ATM regulates (effect not stated) BRWD1 by phosphorylation. Homolog of Mice gene  Brwd1 ID  93871 [Matsuoka 2007, PMID 17525332]